# C6a-C8y:O6a+*-*+C8y:C2c+O6a-C8y+O1a; C6a-C8y:O6a+*-*+C8y:C2c+O6a-C8y+O1a
KEGG reaction class RC01366 (atom-type changes at the reaction centre, the different atoms and the matched atoms)

## Substrate-product pairs
- 3,6-Dichlorocatechol / 2,5-Dichloro-cis,cis-muconate
- 3,4,6-Trichlorocatechol / 2,3,5-Trichloro-cis,cis-muconate
- Tetrachlorocatechol / Tetrachloro-cis,cis-muconate
- 4,6-Dichloro-3-methylcatechol / 3,5-Dichloro-2-methylmuconate

## Reactions
- 3,6-Dichlorocatechol + Oxygen <=> 2,5-Dichloro-cis,cis-muconate (R05409)
- 3,4,6-Trichlorocatechol + Oxygen <=> 2,3,5-Trichloro-cis,cis-muconate (R06833)
- Tetrachlorocatechol + Oxygen <=> Tetrachloro-cis,cis-muconate (R09134)
- 4,6-Dichloro-3-methylcatechol + Oxygen <=> 3,5-Dichloro-2-methylmuconate (R09214)

## Pathways
- Chlorocyclohexane and chlorobenzene degradation (rn00361)
- Toluene degradation (rn00623)
- Metabolic pathways (rn01100)
- Microbial metabolism in diverse environments (rn01120)

## Orthologs
- catechol 1,2-dioxygenase [EC:1.13.11.1] (K03381)
- chlorocatechol 1,2-dioxygenase [EC:1.13.11.-] (K15253)
